TAF5: pathway-derived functional interactions
Reactome functional interaction network. Organism: Homo sapiens.

TAF5 acts on [catalysis, same complex, shared input] ELL, ELL2, ELL3, ICE1, ICE2, INTS1, INTS10, INTS11, INTS12, INTS13, INTS14, INTS2, INTS3, INTS4, INTS5, INTS6, INTS7, INTS8, INTS9, NABP1, NABP2, ZC3H8.
TAF5 acts on [catalysis] TP53.
TAF5 is acted on by [activation] PCF11, SSU72, SUPT4H1, SUPT5H.
TAF5 is acted on by [catalysis, same complex, shared input] CCNH, CDK7, ERCC2, ERCC3, GTF2F1, GTF2F2, GTF2H1, GTF2H2, GTF2H3, GTF2H4, GTF2H5, MNAT1, POLR2A, POLR2B, POLR2C, POLR2D, POLR2E, POLR2F, POLR2G, POLR2H, POLR2I, POLR2J, POLR2K, POLR2L.
TAF5 is acted on by [expression control, same complex] TAF1.
TAF5 is acted on by [expression control] YY1.
TAF5 is functionally linked, without direction, to [same complex, shared input] CCNK, CCNT1, CCNT2, CDK9, GTF2A1, GTF2A2, GTF2B, GTF2E1, GTF2E2, NCBP1, NCBP2, PHAX, POU2F1, POU2F2, RPAP2, RPRD1A, RPRD1B, RPRD2, SNAPC1, SNAPC2, SNAPC3, SNAPC4, SNAPC5, SP1, SRRT, TBP, ZNF143.
TAF5 is functionally linked, without direction, to [same complex] TAF10, TAF11, TAF12, TAF13, TAF15, TAF1L, TAF2, TAF3, TAF4, TAF4B, TAF6, TAF7, TAF8, TAF9, TAF9B.